Relationship between the module and other cancer-related pathways
Finding disagreement pathway signatures and constructing an ensemble model for cancer classification. Qiaosheng Zhang, et al. Sci Rep. 2017;7:10044. PMC5577098, F8

Possible Homo sapiens genes, matched automatically to the figure's text: WNT10B, WNT10A, WNT8B, WNT5B, WNT9B, WNT9A, WNT6, WNT2B, WNT7B, WNT8A, WNT5A, WNT16, WNT11, WNT7A, WNT3A, WNT3, WNT4, WNT2, WNT1
